Subunit: RAB3IP
Organism: Homo sapiens

Complexes listed under this subunit:
- RAB3IP x4 [PDB; PDB:6f6p]